MNXR161406: Phospholipid: diacylglycerol acyltransferase (16:1(9Z)/14:0/18:3(6Z,9Z,12Z))

Reaction: 1,2-Diacyl-sn-glycerol(16:1(9Z)/14:0) + Phosphatidylcholine(16:1(9Z)/18:3(6Z,9Z,12Z)) = 1-16:1(9Z)-2-lysophosphatidylcholine + Triacylglycerol (16:1(9Z)/14:0/18:3(6Z,9Z,12Z))
Not balanced or not checked.
Compounds:
- 1,2-Diacyl-sn-glycerol(16:1(9Z)/14:0) (MNXM1091519; biggM:12dgr1619Z140)
- Phosphatidylcholine(16:1(9Z)/18:3(6Z,9Z,12Z)) (MNXM1093739; biggM:pc1619Z183n6)
- 1-16:1(9Z)-2-lysophosphatidylcholine (MNXM1091650; biggM:1agpc161)
- Triacylglycerol (16:1(9Z)/14:0/18:3(6Z,9Z,12Z)) (MNXM1094189; biggM:tag1619Z140183n6)

The same reaction in each source database:
- BiGG PLDAGAT_HDE_MYRS_GLNA_PC_3_c (Phospholipid: diacylglycerol acyltransferase (16:1(9Z)/14:0/18:3(6Z,9Z,12Z))): 1-16:1(9Z)-2-lysophosphatidylcholine + Triacylglycerol (16:1(9Z)/14:0/18:3(6Z,9Z,12Z)) = 1,2-Diacyl-sn-glycerol(16:1(9Z)/14:0) + Phosphatidylcholine(16:1(9Z)/18:3(6Z,9Z,12Z))
